Organism: Homo sapiens
Source: Wang, function

Members (6):
1. CRMP1, HINT1, INPP5A, INPP5J, PPP2R2A, PPP2R5B

Category: hydrolase